Enkurin (gene ENKUR, UniProt Q8TC29, HMDBP07668, locus 10p12.1)

Organism: Homo sapiens
Location: Cell projection; cilium; flagellum
General function: Involved in calmodulin binding
Specific function: Adapter that functions to localize a calcium-sensitive signal transduction machinery in sperm to a calcium-permeable ion channel

Associated metabolites:
Calcium

References:
PMID 14702039, PMID 15489334, PMID 15164054, PMID 15385169